Protein kinase C zeta type (PRKCZ, UniProt Q05513)

Organism: Homo sapiens
EC: 2.7.11.13

Function
PKC is activated by diacylglycerol which in turn phosphorylates a range of cellular proteins. PKC also serves as the receptor for phorbol esters, a class of tumor promoters. Subunit of a quaternary complex that plays a central role in epithelial cell polarization

Reactions catalysed
Ribosomal protein S6 kinase alpha-1 => Ribosomal protein S6 kinase alpha-1 + Phosphate

Reactions it takes part in
Cell division control protein 42 homolog with GTP + Partitioning defective 6 homolog alpha + Protein kinase C zeta type => Cell division control protein 42 homolog with GTP + Partitioning defective 6 homolog alpha + Protein kinase C zeta type